MNXR163876: reaction in the MetaNetX namespace

Reaction: CMP (MNXM1103302) + H(+) (MNXM1) + (S)-2-hydroxypropylphosphonate (MNXM732953) = cytidine 5'-({hydroxy[(S)-2-hydroxypropyl]phosphonoyl}phosphate) (MNXM746898) + H2O (WATER)
Mass and charge balanced.
Compounds:
- CMP (MNXM1103302; chebi:60377), C9H12N3O8P, charge -2, SMILES NC1=NC(=O)N([C@@H]2O[C@H](COP(=O)([O-])[O-])[C@@H](O)[C@H]2O)C=C1
- H(+) (MNXM1; mnx:PROTON), H, charge 1, SMILES [H+]
- (S)-2-hydroxypropylphosphonate (MNXM732953; chebi:62246), C3H8O4P, charge -1, SMILES C[C@H](O)CP(=O)([O-])O
- cytidine 5'-({hydroxy[(S)-2-hydroxypropyl]phosphonoyl}phosphate) (MNXM746898; chebi:142877), C12H19N3O11P2, charge -2, SMILES C[C@H](O)CP(=O)([O-])OP(=O)([O-])OC[C@H]1O[C@@H](N2C=CC(N)=NC2=O)[C@H](O)[C@@H]1O
- H2O (WATER; mnx:WATER), H2O, charge 0, SMILES [H]O[H]
EC numbers: 3.6.1; 3.6.1.-

The same reaction in each source database:
- KEGG R12499: Cytidine 5'-({hydroxy[(S)-2-hydroxypropyl]phosphonoyl}phosphate) + H2O <=> (S)-2-Hydroxypropylphosphonate + CMP
- MetaCyc RXN-19877: cytidine 5'-{[hydroxy(2-hydroxypropyl)phosphonoyl]phosphate} + H2O => (S)-2-hydroxypropylphosphonate + CMP + H+
- Rhea 77231: cytidine 5'-({hydroxy[(S)-2-hydroxypropyl]phosphonoyl}phosphate) + H2O = (S)-2-hydroxypropylphosphonate + CMP + H(+)
- ModelSEED rxn44546: H2O + 2-hydroxyprophylphosphonate-CMP = CMP + H+ + 2-Hydroxypropylphosphonate
